Pathway figure: Schwann cell central metabolism is subverted by Mycobacterium leprae
Paper: Type I Interferons, Autophagy and Host Metabolism in Leprosy. Thiago Gomes Toledo Pinto, et al. Front Immunol. 2018;9:806. PMC5932357, F3

Caption: Schwann cell central metabolism is subverted by Mycobacterium leprae. After infection, Schwann cells increase their insulin-like growth factor (IGF) expression, upregulating glucose transporter 1 (GLUT-1) and glucose uptake by Akt signaling. Glycolysis is downregulated, feeding the pentose phosphate pathway (PPP) with carbons used to synthesize building blocks to promote Schwann cell dedifferentiation and proliferation, generating during this process the reducing power [nicotinamide adenine dinucleotide phosphate (NADPH)] responsible for pumping up lipid biosynthesis. Pyruvate generated by the PPP is rapidly converted to citrate and subsequently converted to lipids, virtually stopping the tricarboxylic acid cycle, respiration and mitochondrial energy potential of the Schwann cells. All of these modulations are crucial for subverting the host immunity against the mycobacteria and, consequently, to the success of the M. leprae infection, representing potential for new host-target therapy strategies to halt leprosy progression. The gray arrows represent downregulated pathways.
